Regulation of TLR by endogenous ligand

Organism: Homo sapiens
Source: Reactome R-HSA-5686938

Part of: Toll-like Receptor Cascades

Diverse molecules of host-cell origin may serve as endogenous ligands of Toll-like receptors (TLRs) (Erridge C 2010; Piccinini AM & Midwood KS 2010). These molecules are known as damage-associated molecular patterns (DAMPs). DAMPs are immunologically silent in healthy tissues but become active upon tissue damage during both infectious and sterile insult. DAMPs are released from necrotic cells or secreted from activated cells in response to tissue damage to mediate tissue repair by promoting inflammatory responses. However, DAMPs have also been implicated in the pathogenesis of many inflammatory and autoimmune diseases, including rheumatoid arthritis (RA), cancer, and atherosclerosis. The mechanism underlying the switch from DAMPs that initiate controlled tissue repair, to those that mediate chronic, uncontrolled inflammation is still unclear. Recent evidence suggests that an abnormal increase in protein citrullination is involved in disease pathophysiology (Anzilotti C et al. 2010; Sanchez-Pernaute O et al. 2013; Sokolove J et al. 2011; Sharma P et al. 2012). Citrullination is a post-translational modification event mediated by peptidyl-arginine deaminase enzymes which catalyze the deimination of proteins by converting arginine residues into citrullines in the presence of calcium ions.
PMID: 19540364, 20179153, 20706656, 23028349, 25391648, 20629986, 20954191, 23234648

Steps, following the curated links (steps without a link are placed after those that make their inputs):

1. HMGB1 release from cells
High mobility group box protein 1 (HMGB1) is a ubiquitous nuclear protein that under normal conditions binds and bends DNA and facilitates gene transcription. In response to infection or injury, HMGB1 is actively secreted by innate immune cells and/or released passively by necrotic or damaged cells to function as an alarmin (Andersson U et al. 2000; Scaffidi P et al. 2002; Bonaldi T et al. 2003; Chen G et al. 2004; Lamkanfi M et al. 2010; Beyer C et al. 2012; Yang H et al. 2013). Earlier studies reported that HMGB1 did not diffuse out of cells undergoing apoptosis as HMGB1 was found to be tightly associated with the chromatin in apoptotic cells, even when the cell membrane was permeabilized artificially with detergents (Scaffidi P et al. 2002). This finding is in agreement with the general observation that apoptosis does not promote inflammation. However, further work showed that cells that undergo apoptosis do release HMGB1 (Bell CW et al. 2006; Yamada Y et al. 2011; Spencer DM et al. 2014). In human apoptotic cells (acute myeloid leukemia H60, HeLa, Jurkat T lymphocyte, pancreatic carcinoma PANC1 cell lines) HMGB1 was found to translocate into membrane-bound vesicles which are generated and released by cells during apoptosis (Spencer DM et al. 2014; Schiller M et al 2013). Outside the cell, HMGB1 can serve as an alarmin to activate innate immune responses including chemotaxis and cytokine release in both normal and aberrant immunity (Andersson U et al. 2000; Zetterström CK et al. 2002; Voll RE et al. 2008; Harris HE et al. 2012; Diener KR et al. 2013; Yang H et al. 2013).
Reaction: HMGB1 [nucleoplasm] -> HC23,45-HMGB1 [extracellular region]
Activators (+): GSDMD pore complex [plasma membrane] | GSDME oligomer:PIP [plasma membrane]
Where:
  HC23,45-HMGB1: with L-cystine (cross-link) at 23
  GSDMD pore complex = complex of 3 GSDMD oligomer:PIPs
  GSDMD oligomer:PIPs = complex of 3 GSDMD(1-275), PIPs
  PIPs = any of PIP3, PIP2, PI4P
  PIP3 = 1-phosphatidyl-1D-myo-inositol 3,4,5-trisphosphate(7-)
  PIP2 = 1-phosphatidyl-1D-myo-inositol 4,5-bisphosphate(5-)
  PI4P = 1-phosphatidyl-1D-myo-inositol 4-phosphate
  GSDME oligomer:PIP = complex of 3 GSDME(1-270), 2 PIPs
PMID: 18300566, 10952726, 23194089, 14532127, 12110890, 24846056, 21093407, 22344226, 23446148, 16855214, 20802146, 23797067, 22293756, 15331624, 12149489
Next: step 3, step 2, step 4

2. HMGB1 binds LTP
Lipoteichoic acid (LTA) is a component of the cell wall of Gram-positive bacteria. LTA induces a toll-like receptor 2 (TLR2)-mediated inflammatory response upon initial binding to coreceptors CD36 and CD14 (Nilsen NJ et al. 2008).
High mobility group box protein 1 (HMGB1) is a ubiquitous nuclear protein that under normal conditions binds and bends DNA and facilitates gene transcription. In response to infection or injury, HMGB1 is actively secreted by innate immune cells and/or released passively by necrotic or damaged cells (Andersson U et al. 2000; Scaffidi P et al. 2002; Bonaldi T et al. 2003; Chen G et al. 2004; Beyer C et al. 2012; Yang H et al. 2013). Outside the cell, HMGB1 can serve as an alarmin to activate innate immune responses including chemotaxis and cytokine release in both normal and aberrant immunity (Andersson U et al. 2000; Zetterström CK et al. 2002; Voll RE et al. 2008; Harris HE et al. 2012; Diener KR et al. 2013; Yang H et al. 2013). HMGB1 has been implicated in TLR2-mediated inflammation (Yu M et al. 2006; Park JS et al. 2006). Addition of HMGB1 induced cellular activation and TLR2- and TLR4-mediated NFkappaB-dependent transcription in TLR2- or TLR4-transfected human embryonic kidney-293 (HEK293) cells (Park JS et al. 2006). Mouse Tlr2 was found to associate with immunoprecipitated Hmgb1 from mouse macrophage-like RAW264.7 cell lysates (Park JS et al. 2006). Anti-TLR2 antibodies dose-dependently attenuated HMGB1-induced IL-8 release in TLR2-expressing HEK293 cells and markedly reduced HMGB1 cell surface binding on murine macrophage-like RAW 264.7 cells (Yu M et al. 2006). Moreover, results of ELISA, surface plasmon resonance and native PAGE electrophoretic mobility shift analyses indicated that HMGB1 binds LTA in a concentration-dependent manner and that this binding is inhibited by LBP (Kwak MS et al. 2015). Native PAGE, fluorescence-based transfer and confocal imaging analyses indicated that HMGB1 catalytically disaggregated LTA transfering LTA to CD14. NFkappaB p65 nuclear transmigration, degradation of IkBalpha and reporter assay results demonstrated that NFkappaB activity in HEK293-hTLR2/6 cells was significantly upregulated by a mixture of LTA and soluble CD14 in the presence of HMGB1 (Kwak MS et al. 2015). Furthermore, the production of TNFalpha and IL6 in murine J774A.1 and RAW264.7 cells increased significantly following treatment with a mixture of LTA and HMGB1 compared with treatment with LTA or HMGB1 alone (Kwak MS et al. 2015). Thus, HMGB1 was proposed to play an important role in LTA-mediated inflammation by binding to LTA and transferring LTA to CD14, which is subsequently transferred to TLR2:TLR6 to induce an inflammatory response.
Reaction: LTA + HC23,45-HMGB1 -> HC23,45-HMGB1:LTA
Takes place in: extracellular region
Where:
  LTA = lipoteichoic acid
  HC23,45-HMGB1:LTA = complex of LTA, HC23,45-HMGB1
PMID: 18300566, 10952726, 14532127, 18458151, 12110890, 16878026, 25660311, 22344226, 23446148, 16267105, 23797067, 22293756, 15331624, 12149489

3. HMGB1 binds TLR4:MD2
High mobility group box protein 1 (HMGB1) is an endogenous molecule that upon stress can be released into the extracellular milieu (Andersson U et al. 2000; Scaffidi P et al. 2002; Bonaldi T et al. 2003; Chen G et al. 2004; Bell CW et al. 2006; Beyer C et al. 2012; Yang H et al. 2013).
Using surface plasmon resonance (SPR) analysis recombinant HMGB1 was shown to bind TLR4:LY96(MD2) in a concentration-dependent manner (Yang H et al. 2010; Yang H et al. 2015). The binding required cysteine at the position 106 whereas the C106A HMGB1 mutant failed to bind TLR4:LY96 (Yang H et al. 2010). In addition, C106A and C106S HMGB1 failed to stimulate TNF release in mouse peritoneal macrophages (Yang H et al. 2010). The activity of HMGB1 was found to depend on the redox state of three cysteines at positions 23, 45 and 106 (C23, C45 and C106) (Urbonaviciute V et al. 2009; Venereau E et al. 2012, 2013; Yang H et al. 2013, 2021). Analysis revealed that the inflammatory activities of HMGB1 required both the formation of an intramolecular disulfide bond between C23 and C45 and the reduced state of C106 (thiol state, C106-SH) (Yang H et al. 2021; Venereau E et al. 2012). Biosensor-based SPR analysis confirmed that only the disulfide bond (C23-S-S-C45)-containing HMGB1 binds to LY96 (MD2) with high affinity (apparent Kd = 12 nM) regardless of whether LY96 or HMGB1 was immobilized on the sensor chip (Yang H et al. 2015). Moreover, TLR4 and LY96 (MD2) were recruited into CD14-containing lipid rafts of mouse RAW264.7 macrophages after stimulation with HMGB1, suggesting that an optimal HMGB1-dependent TLR4 activation in vitro required the co-receptor CD14 (Kim S et al. 2013). In addition to stimulating cells by direct interaction with innate immune receptors, HMGB1 was found to form immunostimulatory complexes with cytokines and other endogenous and exogenous ligands such as bacterial lipopolysaccharide (LPS) (Youn JH et al. 2008; Wahamaa H et al. 2011; Hreggvidsdottir HS et al. 2009) HMGB1 in complex with LPS, IL1alpha or IL1beta boosted proinflammatory cytokine- and matrix metalloproteinase (MMP3) production in synovial fibroblasts obtained from rheumatoid arthritis (RA) and osteoarthritis (OA) patients (Wahamaa H et al. 2011; He ZW et al. 2013). HMGB1 was reported to associate and amplify the activity of LPS (TLR4 ligand), CpG-ODN (TLR9 ligand) or Pam3CSK4 (TLR1:TLR2 ligand) in a synergistic manner when added to the cultures of human peripheral blood mononuclear cell (PBMC) (Hreggvidsdottir HS et al. 2009).
Reaction: TLR4:LY96 [plasma membrane] + HC23,45-HMGB1 [extracellular region] -> HMGB1:TLR4:MD2 [plasma membrane]
Where:
  TLR4:LY96 = complex of 2xN4GlycoAsn-LY96, 2xN4GlycoAsn-TLR4
  2xN4GlycoAsn-LY96: with N4-glycosyl-L-asparagine at 26, N4-glycosyl-L-asparagine at 114
  2xN4GlycoAsn-TLR4: with N4-glycosyl-L-asparagine at 526, N4-glycosyl-L-asparagine at 575
  HMGB1:TLR4:MD2 = complex of TLR4:LY96, HC23,45-HMGB1
PMID: 34098868, 10952726, 14532127, 12110890, 19811284, 19564572, 16878026, 23207101, 22344226, 23446148, 16855214, 24302816, 22869893, 20547845, 25559892, 23508573, 21871094, 15331624, 18354232
Leads on, in another pathway, to: Activated TLR2/4 interacts with MAL (TIRAP) (in MyD88:MAL(TIRAP) cascade initiated on plasma membrane)

4. HMGB1 binds LPS
High mobility group box 1 (HMGB1) is an ubiquitous nuclear protein that is actively secreted by innate immune cells and/or released passively by necrotic or damaged cells in response to infection or injury (Andersson U et al. 2000; Scaffidi P et al. 2002; Bonaldi T et al. 2003; Chen G et al. 2004; Beyer C et al. 2012; Yang H et al. 2013). Outside the cell, HMGB1 can serve as an alarmin to activate innate immune responses including chemotaxis and cytokine release in both normal and aberrant immunity (Andersson U et al. 2000; Zetterström CK et al. 2002; Voll RE et al. 2008; Harris HE et al. 2012; Diener KR et al. 2013; Yang H et al. 2013).
HMGB1 can form immunostimulatory complexes with cytokines and other endogenous and exogenous ligands such as bacterial lipopolysaccharide (LPS) to potentiate proinflammatory response (Youn JH et al. 2008, 2011; Wähämaa H et al. 2011; Hreggvidsdottir HS et al. 2009). The activity of HMGB1 depended on the redox state of three cysteines at positions 23, 45 and 106 (C23, C45 and C106) (Urbonaviciute V et al. 2009; Venereau E et al. 2012, 2013; Yang H et al., 2013, 2021). Analysis revealed that the inflammatory activities of HMGB1 required both the formation of an intramolecular disulfide bond between C23 and C45 and the reduced state of C106 (thiol state, C106-SH) (Venereau E et al. 2012; Yang H et al. 2021).
HMGB1 binding to LPS facilitated transfer of LPS to CD14 and enhanced TNFalpha production in human peripheral blood mononuclear cells (PBMCs) (Youn JH et al. 2008). HMGB1 in complex with LPS boosted proinflammatory cytokine- and matrix metalloproteinase (MMP3) production in synovial fibroblasts obtained from rheumatoid arthritis (RA) and osteoarthritis (OA) patients (Wähämaa H et al. 2011; He ZW et al. 2013).
In addition to its ability to act in a synergy with LPS and other ligands, HMGB1 was shown to stimulate cells by direct interaction with innate immune receptors such as TLR4:LY96 (Yang H et al. 2010; Yang H et al. 2015).
Reaction: LPS + HC23,45-HMGB1 -> HC23,45-HMGB1:LPS
Takes place in: extracellular region
Where:
  LPS = lipopolysaccharide
  HC23,45-HMGB1:LPS = complex of LPS, HC23,45-HMGB1
PMID: 34098868, 10952726, 14532127, 12110890, 19811284, 19564572, 16878026, 23207101, 22344226, 23446148, 24302816, 21660935, 22869893, 20547845, 25559892, 21871094, 18354232, 15331624

5. G or G analog binds C-ter TLR7 dimer
Endosomal recognition of single stranded (ss) RNA occurs by means of toll-like receptor 7 (TLR7) and TLR8 which are expressed in macrophages, dendritic cells (DCs), and B cells. Upon engagement of ssRNAs in endosomes, TLR7 and TLR8 initiate the MyD88‑dependent pathway, leading to production of type I and type III IFNs and proinflammatory mediators via activation of IRF7 and NF‑kappa-B, respectively (reviewed in Lester SN & Li K 2014). TLR7 and TLR8 detect uridine (U)-rich ssRNA sequences from the viral genomes including lentivirus (human immunodeficiency virus-1, HIV-1) and betacoronavirus (severe acute respiratory syndrome-associated coronavirus type 1, SARS-CoV-1 and SARS-CoV-2) (Heil F et al., 2004; Li Y et al., 2013; Campbell GR et al., 2021). TLR7 and TLR8 may also respond to endogenous immune complexes containing self-ssRNA (Vollmer J et al., 2005; Savarese E et al., 2006; Hung T et al., 2015; Lee J et al., 2022; reviewed by Mu X et al., 2016). In human and mouse cells, TLR7 was shown to bind small endogenous molecules such as guanosine (G) and G-derivatives, 2',3'-cyclophosphate guanosine monophosphate (2',3'-cGMP), deoxyguanosine (dG) and 8-hydroxy-2'-deoxyguanosine (8-OHdG) (Zhang Z et al., 2016, 2018; Shibata T et al., 2016; Davenne T et al., 2020). 8-OHdG, an oxidized nucleoside of DNA, is considered as a biomarker of oxidative DNA damage.
Structural analyses have revealed that both TLR7 and TLR8 possess two binding sites (Tanji H et al., 2015; Zhang Z et al., 2016). Binding site 1 is highly conserved between TLR7 and TLR8 and binds nucleosides (G for TLR7 and U for TLR8) or nucleoside analogs (Zhang Z et al., 2016). Binding site 2 of TLR7 and TLR8 is less conserved and binds ssRNA with U(U) and U(G) motifs. TLR7 acts as a dual receptor for G and U‑containing ssRNAs (Zhang Z et al., 2016). Binding of ssRNA to the site 2 of TLR7 is thought to enhance the interaction of TLR7 with G or G derivatives at the first site leading to subsequent receptor dimerization (Zhang Z et al., 2016, 2018; Shibata T et al., 2016). Notably, dG induces TLR7-mediated activation of inflammatory cytokines in the absence of ssRNA (Davenne T et al., 2020).
Dysregulation of TLR7-mediated response to self-ligands may lead to an aberrant B cell signaling which is associated with the pathogenesis of autoantibody driven autoimmune diseases such as systemic lupus erythematosus (SLE) (Green NM et al., 2012; Sakata K et al., 2018). Systemic lupus erythematosus (SLE)-associated TLR7 Y264H mutation within the small endogenous molecule binding sites is a X chromosome‑linked dominant gain‑of‑function variant, that selectively increases sensing of G and 2',3'‑cGMP causing enhanced TLR7 activation (Brown GJ et al., 2022).
Hydroxychloroquine (HCQ) binds and antagonizes TLR7 (Lamphier M et al., 2014), and thus inhibits interferon alpha production. HCQ is used clinically to treat SLE and other autoimmune disorders (Costedoat‑Chalumeau N et al., 2014).
This Reactome event shows TLR7 binding to endogenous G or its derivatives dG, 2',3'-cGMP and 8-OHdG.
Reaction: G analog [endolysosome lumen] + C-ter TLR7 dimer [endolysosome membrane] -> G analog:C-ter TLR7 dimer [endolysosome membrane]
Where:
  G analog = any of 2',3'-cyclic GMP, Gua-Rib, 8-OHdG, dG
  Gua-Rib = guanosine
  8-OHdG = 8-hydroxy-2'-deoxyguanosine
  dG = 2'-deoxyguanosine
  C-ter TLR7 dimer = complex of 2 TLR7(?-1049)
  G analog:C-ter TLR7 dimer = complex of G analog, C-ter TLR7 dimer
PMID: 16368889, 35477763, 31608988, 14976262, 16330816, 23123977, 30566863, 24316048, 25599397, 27742543, 26382853, 33718825, 26489884, 27769507, 35730566, 23019335, 30210502

6. oxPL binds LBP
Antibacterial defence involves activation of neutrophils that generate reactive oxygen species (ROS) capable of killing bacteria. The ROS production results in the oxidation of host phospholipids. Endogenously formed oxidized phospholipids, such as 1-palmitoyl-2-arachidonyl-sn-glycero-3-phosphorylcholine (OxPAPC), have been shown to inhibit TLR4- & TLR2-mediated signaling induced by bacterial lipopeptide or lipopolysaccharide (LPS) in various human cells (Bochkov VN et al., 2002; von Schlieffen E et al., 2009). Oxidized phospholipids were found to bind LPS binding protein (LBP) and soluble CD14 suggesting that the binding prevented recognition of LPS by these proteins thus preventing recognition of LPS and activation of TLR4 (Erridge C et al., 2008; von Schlieffen E et al., 2009). In addition, oxPAPC protected mice treated with a lethal dose of LPS (Bochkov VN et al., 2002). Thus, oxidized phospholipids may function as a negative feedback to blunt innate immune responses.
Reaction: LBP + oxidised phospholipid -> LBP:oxPL
Takes place in: extracellular region
Where:
  LBP:oxPL = complex of LBP, oxidised phospholipid
PMID: 18559343, 19112167, 12775576, 12214235

7. oxPL binds CD14
The generation of reactive oxygen species is a central feature of inflammation that results in the oxidation of host phospholipids. Endogenously formed oxidized phospholipids, such as 1-palmitoyl-2-arachidonyl-sn-glycero-3-phosphorylcholine (OxPAPC), have been shown to inhibit TLR4- & TLR2-mediated signaling induced by bacterial lipopeptide or lipopolysaccharide (LPS) in various human cells (Bochkov VN et al., 2002; von Schlieffen E et al., 2009). Oxidized phospholipids were found to bind LPS binding protein (LBP) and soluble CD14 suggesting that the binding prevented recognition of LPS by these proteins thus preventing recognition of LPS and activation of TLR4 (Erridge C et al., 2008; von Schlieffen E et al., 2009). In addition, oxPAPC protected mice treated with a lethal dose of LPS (Bochkov VN et al., 2002). Thus, oxidized phospholipids may function as a negative feedback to blunt innate immune responses.
Reaction: CD14(20-345) + oxidised phospholipid -> CD14:oxPL
Takes place in: extracellular region
Where:
  CD14:oxPL = complex of CD14(20-345), oxidised phospholipid
PMID: 18559343, 19112167, 12775576, 12214235

8. oxLDL:CD36 binds TLR4:TLR6
Oxidized low-density lipoprotein (oxLDL) and amyloid-beta sequestered by the scavenger receptor CD36 trigger sterile inflammatory signaling through a CD36:TLR4:TLR6 heteromerization (Stewart CR et al., 2010). The heterotrimeric CD36:TLR4:TLR6 signaling complex, acting via NFkappaB and reactive oxygen species, primes the NLRP3 inflammasome in response to oxLDL (Sheedy FJ et al., 2013).
Reaction: TLR4:TLR6 + oxLDL:CD36 -> TLR4:TLR6:CD36:oxLDL
Takes place in: plasma membrane
Where:
  TLR4:TLR6 = complex of TLR6, 2xN4GlycoAsn-TLR4
  oxLDL:CD36 = complex of oxidized LDL, 4xPalmC-CD36
  oxidized LDL = complex of 1500 CHEST, hydroxy fatty acid, lysoPC, oxidized apoB-100, 7-ketocholesterol, 690 PL, 170 TAGs, hydroperoxy fatty acid, 670 CHOL
  CHEST = cholesteryl ester
  lysoPC = lysophosphatidylcholine
  oxidized apoB-100: with L-tyrosine residue at 2665, L-tyrosine residue at 2845, L-tyrosine residue at 4019, L-tyrosine residue at 4531, L-tyrosine residue at 680, L-tyrosine residue at 883, N'-formyl-L-kynurenine at 583, Oxohistidine (from histidine) at 2507, Oxohistidine (from histidine) at 4529, Oxohistidine (from histidine) at 596, dihydroxyphenylalanine (Phe) at 1020, dihydroxyphenylalanine (Phe) at 144, dihydroxyphenylalanine (Phe) at 276, dihydroxyphenylalanine (Phe) at 3295, dihydroxyphenylalanine (Phe) at 3923, dihydroxyphenylalanine (Phe) at 3926, 2 x dihydroxyphenylalanine (Phe) at 4380, dihydroxyphenylalanine (Phe) at 4451, dihydroxyphenylalanine (Phe) at 56, glutamyl semialdehyde (Pro) at 1007, glutamyl semialdehyde (Pro) at 145, glutamyl semialdehyde (Pro) at 2620, glutamyl semialdehyde (Pro) at 2659, glutamyl semialdehyde (Pro) at 3262, glutamyl semialdehyde (Pro) at 3293, glutamyl semialdehyde (Pro) at 3310, glutamyl semialdehyde (Pro) at 3593, glutamyl semialdehyde (Pro) at 65, glutamyl semialdehyde (Pro) at 663, modified L-lysine residue at 2195, modified L-lysine residue at 2208
  PL = phospholipid
  TAGs = triglyceride
  CHOL = cholesterol
  4xPalmC-CD36: with S-palmitoyl-L-cysteine at 3, S-palmitoyl-L-cysteine at 464, S-palmitoyl-L-cysteine at 466, S-palmitoyl-L-cysteine at 7
  TLR4:TLR6:CD36:oxLDL = complex of TLR4:TLR6, oxLDL:CD36
PMID: 23812099, 7685021, 20037584
Follows, from another pathway: Platelet glycoprotein IV (CD36) binds ligands (in Scavenging by Class B Receptors)

9. SFTPA/SFTPD binds TLR2:TLR1
The lung surfactant proteins SP-A (also known as SFTPA) and SP-D (SFTPD) have been implicated in the regulation of pulmonary host defense and inflammation. SP-A and SP-D were found to bind to the recombinant soluble form of extracellular TLR2 domain (TLR2) via its C-terminal carbohydrate recognition domain (CRD) in a Ca(2+)-dependent manner (Murakami S et al. 2002; Ohya M et al. 2006). SP-A downregulated TLR2-mediated signaling and tumor necrosis factor alpha (TNFalpha) secretion in TLR2-transfected human embryonic kidney 293 (HEK293) cells upon stimulation with TLR2 ligands such as fungal cell surface component zymosan or bacterial peptidoglycan (PGN) (Murakami S et al. 2002; Sato M et al. 2003). Similarly, SP-A significantly reduced PGN-elicited TNFalpha secretion by human leukemic monocyte lymphoma U937 cell line and rat alveolar macrophages (Murakami S et al. 2002). In primary human monocyte-derived macrophage SP-A regulated TLR2 and TLR4 activity by diminishing proinflammatory cytokine production as the result of a decreased phosphorylation of a key regulator of NFkB, IkBalpha. Nuclear translocation of NFkB-p65 (RELA) was also inhibited (Henning LN et al. 2008). SP-A downregulated kinases upstream of IkBalpha by decreasing the phosphorylation of Akt and MAPKs in response to either LPS (TLR4 ligand) or Pam3Cys (TLR2 ligand) (Henning LN et al. 2008). In addition, SP-A upregulated surface protein expression of TLR2 on macrophages, while it did not affect TLR4 surface expression. The increased TLR2 expression is thought to enhance pathogen recognition by TLR2, while SP-A mediated inhibition of TLR signaling may protect from an overreactive inflammatory response (Henning LN et al. 2008).
Reaction: TLR1:TLR2 [plasma membrane] + SFTPA oligomer, SFTPD oligomer [extracellular region] -> SFTPA/SFTPD:TLR2:TLR1 [plasma membrane]
Where:
  TLR1:TLR2 = complex of TLR2, TLR1
  SFTPA oligomer, SFTPD oligomer = any of SFTPA oligomer, SFTPD oligomer
  SFTPA/SFTPD:TLR2:TLR1 = complex of TLR1:TLR2, SFTPA oligomer, SFTPD oligomer
PMID: 18523248, 16213021, 12817025, 16834340, 11724772

10. S100A1 binds TLR4:LY96
The human event of S100A1 is inferred from the mouse data.
S100A1 is a Ca(2+)-sensing protein of the EF-hand family. S100A1 is expressed predominantly in cardiomyocytes, where it regulates Ca(2+)-dependent signaling events (Wright NT et al. 2005; Cannon BR et al. 2011; Brinks H et al. 2011; Yu J et al. 2015; Rohde D et al. 2014; Ritterhoff J & Most P 2012). In response to ischemic/hypoxic damage of cardiomyocytes, S100A1 is released or transferred to the extracellular region through open channels on membrane (Rohde D et al. 2014). The extracellular S100A1 activates signal and promotes cell survival pathways, including inflammation response via Toll-like receptor 4 (TLR4) (Brinks H et al. 2011; Yu J et al. 2015; Rohde D et al. 2014). In rodent H9C2 cells S100A1 was found to regulate the inflammatory response and oxidative stress via TLR4/ROS/NFkappaB pathway ( Yu J et al. 2015).
Reaction: TLR4:LY96 [plasma membrane] + S100A1 dimer:Ca(2+) [extracellular region] -> S100A1:TLR4:LY96 [plasma membrane]
Where:
  S100A1 dimer:Ca(2+) = complex of 4 Ca2+, 2 S100A1
  S100A1:TLR4:LY96 = complex of TLR4:LY96, S100A1 dimer:Ca(2+)
PMID: 21851887, 25880347, 25157660, 22336719, 24833748, 26213580, 16169012
Leads on, in another pathway, to: Activated TLR2/4 interacts with MAL (TIRAP) (in MyD88:MAL(TIRAP) cascade initiated on plasma membrane)

11. Cleaved fibrinogen products bind TLR4:LY96
Fibrinogen, in addition to its role in coagulation, is also an acute phase protein of inflammation which can induce a cytokine production acting as an endogenous ligand for toll-like receptor 4 (TLR4) expressed on cells including macrophages and airway epithelial cells (Millien VO et al., 2013; Kuhns DB et al., 2007; Smiley ST et al., 2001). In human macrophages fibrinogen stimulated interleukin IL6 expression and extracellular signal-related kinase (ERK) phosphorylation ((Hodgkinson CP et al., 2008). In human embryonic kidney 293 (HEK293)-CD14-MD2 cells expressing TLR4, fibrinogen induced robust phosphorylation of ERK1, p38alpha and JNK and activated transcription factors NFkappaB, Elk1 and AP1 (Hodgkinson CP et al., 2008). Moreover, proteinases, such as thrombin, can cleave fibrinogen. In mice, exposure to endogenous or exogenous proteinases lead to hyperactivation of an antifungal pathway and lead to allergic airway inflammation through activation of TLR4-dependent signaling pathway by fibrinogen cleaved products (Millien VO et al., 2013)
Reaction: TLR4:LY96 [plasma membrane] + FGA, FGB, FGG [extracellular region] -> TLR4:LY96:cleaved fibrinogen [plasma membrane]
Where:
  FGA, FGB, FGG = any of FGA(20-35), FGB(31-44), FGG
  TLR4:LY96:cleaved fibrinogen = complex of TLR4:LY96, FGA, FGB, FGG
PMID: 23950537, 17624583, 11509636
Leads on, in another pathway, to: Activated TLR2/4 interacts with MAL (TIRAP) (in MyD88:MAL(TIRAP) cascade initiated on plasma membrane)

12. SFTPA/SFTPD binds TLR4:MD2
The hydrophilic pulmonary surfactant proteins SP-A (SFTPA) and SP-D (SFTPD) belong to the C-type lectin family. Members of the C-type lectin family contain an N-terminal collagen-like domain and a C-terminal carbohydrate recognition domain (CRD) (Kishore U et al. 2006). The CRD allows binding to various components, including carbohydrates, phospholipids or charge patterns found on microbes, allergens and dying cells, while the collagen region can interact with receptor molecules present on immune cells in order to initiate clearance mechanisms (Kishore U et al. 2006). SP-A and SP-D are known to bind to a range of microbial pathogens that invade the lungs (Eggleton P & Reid KB 1999; Crouch E & Wright JR 2001; McCormack FX1 & Whitsett JA 2002; Nayak A et al. 2012; Jakel A et al. 2013). SP-A and SP-D form large oligomeric structures to orchestrate the pulmonary innate immune defense by mechanisms that may involve binding and agglutinating pathogens (Kuan SF et al 1992; Griese M & Starosta V 2005; Yamada C et al. 2006; Kishore U et al. 2006; Zhang L et al. 2001). The direct interaction of SP-A with macrophages was shown to promote phagocytosis of Klebsiella pneumoniae, Escherichia coli, Staphylococcus aureus, and Pseudomonas aeruginosa (Van Iwaarden JF et al. 1994; Hickman-Davis JM et al. 2002; Ding J et al. 2004; Mikerov AN et al. 2008; Gil M et al. 2009).
SP-A and SP-D were found to bind to the recombinant soluble form of extracellular TLR4 domain (sTLR4) and MD2 in a Ca2+ -dependent manner, with involvement of the CRD region (Yamada et al. 2006; Yamazoe M et al. 2008). SP-A was also shown to interact with CD14 (Sano H. et al. 1999). Studies involving gene knock-out mice, murine models of lung hypersensitivity and infection together with functional characterization of cell surface receptors revealed both pro- and anti-inflammatory functions of SP-A and SP-D in the control of lung inflammation in mammals (Guillot L et al. 2002; Madan T et al. 2001, 2005, 2010; Wang JY & Reid KB 2007; Yamada et al. 2006; Yamazoe M et al. 2008; Wang G et al. 2010). Anti-inflammatory effects of SP-A caused inhibition of NF-kB activation and accumulation of inhibitory protein I kappa B-alpha (IkB-alpha) in LPS-challenged alveolar macrophages (AM) (Wu Y et al. 2004). SP-A also inhibited tumor necrosis factor-alpha (TNFalpha) expression induced by smooth LPS but not by rough LPS in the human macrophage-like cell line U937 cells (Sano H. et al. 1999). In addition, SP-A attenuated cell surface binding of smooth LPS and subsequent NF-kB activation in TLR4/MD2 expressing human embryonic kidney (HEK293) cells (Yamada et al. 2006). Like SP-A, SP-D bound to complex of sTLR4:MD2 was found to down regulate a secretion of TNFalpha and activation of NF-kB in LPS-stimulated AM and TLR4/MD-2-transfected HEK293 cells (Yamazoe M et al. 2008). SP-A and SP-D are thought to prevent LPS-elicited inflammatory responses by altering LPS binding to its receptors, TLR4:MD2 or CD14 (Sano H. et al. 1999; Yamada et al. 2006; Yamazoe M et al. 2008).
Reaction: TLR4:LY96 [plasma membrane] + SFTPA oligomer, SFTPD oligomer [extracellular region] -> SP-A/SP-D:TLR4:MD2 [plasma membrane]
Where:
  SP-A/SP-D:TLR4:MD2 = complex of TLR4:LY96, SFTPA oligomer, SFTPD oligomer
PMID: 16754682, 1634623, 11943658, 7980398, 15308505, 19155216, 10384140, 22701116, 23747872, 15250230, 15905537, 17981957, 10047533, 16114131, 20413160, 18990700, 11181966, 16213021, 16834340, 11901176, 20048345, 12055204, 11181646, 11278637, 17544824, 16130114

13. Calprotectin binds TLR4:MD2
S100A8 (also known as MRP8) and S100A9 (MRP14) are Ca(2+)-binding proteins that are associated with acute and chronic inflammation and cancer (Ehrchen JM et al. 2009; De Jong HK et al. 2015). S100A8 & S100A9 have been identified as important damage-associated molecular patterns (DAMPs) recognized by TLR4 (Foell D et al. 2007; Vogl t et al. 2007; 2012; Kang JH et al. 2015). Surface plasmon resonance studies showed that S100A8 can directly interact with TLR4:MD2 complex with Kd of 1.1-2.5 x 10e-8 M ((Vogl T et al. 2007). Human embryonic kidney cells stably transfected with TLR4,CD14 and MD2 demonstrated a strong induction of proinflammatory cytokines like TNFalpha and IL8 after stimulation with LPS as well as with S100A8 (Vogl T et al. 2007). Induction of NFkB responses by S100A9 in human monocytic THP-1 cell line and mouse bone marrow-derived dendritic cells was TLR4-dependent (Riva M et al. 2012). Moreover, induction of MUC5AC mRNA and protein in normal human bronchial epithelial cells as well as NCI-H292 lung carcinoma cells occurred in a dose-dependent manner trough TLR4 signaling pathway (Kang JH et al. 2015). In addition, S100A8:S100A9 was reported to regulate cell survival of human neutrophils through a signaling mechanism involving an activation of MEK:ERK1 via TLR4 (Atallah M et al. 2012). In experimental mouse models the proinflammatory and TLR4-dependent activities of S100A8:S100AA9 were further confirmed (Vogl t et al. 2007; Loser K et al. 2010; Kuipers MT et al. 2013; Deguchi A et al. 2015).
S100A8 & S100A9 are constitutively expressed in neutrophils, myeloid-derived dendritic cells, platelets, osteoclasts and hypertrophic chondrocytes (Hessian PA et al. 1993; Kumar A et al. 2003; Healy AM et al. 2006; Schelbergen RF et al 2012). In contrast, these molecules are induced under inflammatory stimuli in monocytes/macrophages, microvascular endothelial cells, keratinocytes and fibroblasts (Hessian PA et al. 1993; Eckert RL et al. 2004; Viemann D et al. 2005; McCormick MM et al. 2005; Hsu K et al. 2005). S100A8 & S100A9 tend to form homodimers and heterodimers (Kumar RK et al. 2001; Riva M et al. 2013; Korndorfer IP et al. 2007). The heterodimeric S100A8:S100A9 complex is termed calprotectin and is considered as the predominantly occurring form. In response to stress S100A8:S100A9 is primarily released from activated or necrotic neutrophils to extracellular milieu where it functions as an innate immune mediator of infection, autoimmunity, and cancer (Ehrchen JM et al. 2009; Rammes A et al. 1997; Frosch M et al. 2000; Loser K et al. 2010).
S100A8 and S100A9 protein levels were elevated in patients with a wide range of inflammatory diseases, including rheumatoid arthritis, juvenile idiopathic arthritis, inflammatory bowel disease, acute lung inflammation, sepsis and vasculitis (Ehrchen JM et al. 2009; van Zoelen MA et al. 2009; Vogl T et a;. 2012; Holzinger D et al. 2012; Rahman MT et al. 2014; Anink J et al. 2015. Increased S100A8 and S100A9 serum levels have been also identified as independent risk predictors for various cardiovascular diseases such as acute coronary syndrome and myocardial infarction (Yonekawa K et al. 2011; Cotoi OS et al. 2014; Larsen SB et al. 2015).
Reaction: calprotectin [extracellular region] + TLR4:LY96 [plasma membrane] -> TLR4:MD2:calprotectin [plasma membrane]
Where:
  calprotectin = complex of S100A8, S100A9
  TLR4:MD2:calprotectin = complex of calprotectin, TLR4:LY96
PMID: 24975020, 15191538, 17767165, 25970343, 22267331, 22127564, 8445331, 9083090, 16682612, 16943388, 23874727, 19451397, 26249667, 15598812, 19762566, 22363402, 11435486, 15699168, 16216873, 14555857, 23626736, 25860480, 10728757, 24231443, 22489132, 17553524, 21782178, 20473308, 24202303, 26165843
Leads on, in another pathway, to: Activated TLR2/4 interacts with MAL (TIRAP) (in MyD88:MAL(TIRAP) cascade initiated on plasma membrane)

Participating genes (19): APOB, CD14, CD36, FGA, FGB, FGG, GSDMD, GSDME, HMGB1, LBP, LY96, S100A1, S100A8, S100A9, TLR1, TLR2, TLR4, TLR6, TLR7